Organism: Haloarcula marismortui (strain ATCC 43049 / DSM 3752 / JCM 8966 / VKM B-1809) (Halobacterium marismortui)

Sub-pathway: L-leucine from 3-methyl-2-oxobutanoate
Step 2 of 4: 3-isopropylmalate dehydratase large subunit, gene leuC (rrnAC0334), UniProt Q5V518, EC 4.2.1.33
  (2R,3S)-3-isopropylmalate = (2S)-2-isopropylmalate [RHEA:32287]
  Cofactors: [4Fe-4S] cluster
  Evidence for the pathway: by sequence model

Pathway: L-leucine biosynthesis (amino-acid biosynthesis) in Haloarcula marismortui (strain ATCC 43049 / DSM 3752 / JCM 8966 / VKM B-1809) (Halobacterium marismortui).
